Lasalocid biosynthetic gene cluster (DoBISCUIT)

Organism: Streptomyces lasalocidi; strain ATCC 35851

Genes, in cluster order
- Lasal_00010 (AB449340 1096-35, -): putative endo-1,4-beta-xylanase. 5.1 general function
- Lasal_00020 (AB449340 1936-1403, -): hypothetical protein. 5.4 hypothetical protein
  note: orf2
  PMID 19129623: Identification of a gene cluster of polyether antibiotic lasalocid from Streptomyces lasaliensis. (Biosci Biotechnol Biochem. , 2009) Curator's comment: GenBank,Uniprotでは、ATCC31180と登録されている。 S. lasaliensis ATCC35851におけるLasalocid生合成gene clusterの報告。 orf2: unknown homolog: conserved hypothetical protein_S.ambofaciens ATCC 23877 lsd1のすぐ上流にあるorf1,orf2はlasalocid生合成に関係しそうにないと述べている。 機能解析はされていない。 株違いS. lasaliensis ATCC31180(GenBank,Uniprotでは、NRRL3382Rと登録されている)には、相同配列はない。
- lsd1 (Lasal_00030, AB449340 2817-2116, -): hypothetical protein. 5.4 hypothetical protein
  PMID 19129623: Identification of a gene cluster of polyether antibiotic lasalocid from Streptomyces lasaliensis. (Biosci Biotechnol Biochem. , 2009) Curator's comment: GenBank,Uniprotでは、ATCC31180と登録されている。 S. lasaliensis ATCC35851におけるLasalocid生合成gene clusterの報告。 lsd1: ethylmalonyl-CoA biosynthesis homolog: NA lsd3,9,10の推定機能が正しいとするならばcrotonyl-CoAを作るために必要なdehydrataseがcluster内で見つかっていない。lsd1がdihydroxy-acid dehydratase[Bodrdetella peruses Tohama I]と低いホモロジーを示すので、仮にlsd1はdehydrataseとしてassignしたと述べている。機能解析はされていない。 株違いS. lasaliensis ATCC31180(GenBank,Uniprotでは、NRRL3382Rと登録されている)には、相同配列はない。
- lsd2 (Lasal_00040, AB449340 3666-2923, -): putative IclR family transcriptional regulator. 4.1 transcriptional regulator
  PMID 19129623: Identification of a gene cluster of polyether antibiotic lasalocid from Streptomyces lasaliensis. (Biosci Biotechnol Biochem. , 2009) Curator's comment: GenBank,Uniprotでは、ATCC31180と登録されている。 S. lasaliensis ATCC35851におけるLasalocid生合成gene clusterの報告。 lsd2: regulation homolog: IclR family transcriptional regulator_Frankia sp. CcI3 機能解析はされていない。 株違いS. lasaliensis ATCC31180(GenBank,Uniprotでは、NRRL3382Rと登録されている)には、相同配列はない。 Family/Domain FD IPR005471, IPR014757 Curator's comment: [IPR005471] Transcription regulator IclR, N-terminal (Domain) [IPR014757] Transcription regulator IclR, C-terminal (Domain)
- lsd3 (Lasal_00050, AB449340 3871-4899, +): putative acyltransferase. 5.1 general function
  PMID 19129623: Identification of a gene cluster of polyether antibiotic lasalocid from Streptomyces lasaliensis. (Biosci Biotechnol Biochem. , 2009) Curator's comment: GenBank,Uniprotでは、ATCC31180と登録されている。 S. lasaliensis ATCC35851におけるLasalocid生合成gene clusterの報告。 lsd3: ethylmalonyl-CoA biosynthesis homolog: putative 3-oxoacyl-[acyl-carrier-protein]_Streptomyces sp. KO-3988 詳細な機能はわかっていないと明記されている。 Related Reference PmId PMID 19025863: Analysis of specific mutants in the lasalocid gene cluster: evidence for enzymatic catalysis of a disfavoured polyether ring closure. (Chembiochem. , 2008) Curator's comment: S. lasaliensis ATCC31180におけるLasalocid生合成gene clusterの報告。 orf9: gene fragment homology: putative 3-oxoacyl-[acyl-carrier-protein]_Streptomyces sp. KO-3988 このORFとorf7,orf8はpseudogenesをエンコードすると推測された。 --- このclusterの配列は、GenBankではNRRL3382Rと登録されている。 orf9にはUniProt entryの割り当てがない。 orf9は全長141 a.a. lsd3は全長342 a.a. orf9は、lsd3のC末端側と100%一致。この領域は[IPR013747] 3-Oxoacyl-[acyl-carrier-protein (ACP)] synthase III C-terminal (Domain)がヒットする。 ACC P68795 PmId PMID 11959561: Purification, characterization, and identification of novel inhibitors of the beta-ketoacyl-acyl carrier protein synthase III (FabH) from Staphylococcus aureus. (Antimicrob Agents Chemother. , 2002) Curator's comment: Staphylococcus aureus_fabH 3-oxoacyl-[acyl-carrier-protein] synthase 3 全長313a.a. fabHの遺伝子をクローニングしてE. coliでN末にHis-tagを付けて過剰発現させて精製し、諸性質を調べている。FabHはhomodimeric structureで、malonyl-ACPに対してのKm値(1.76±0.40μM)と共に、acetyl-CoA, b
- lsd4 (Lasal_00060, AB449340 5697-4918, -): putative type II thioesterase. type II thioesterase; 1.4 Other
  PMID 19129623: Identification of a gene cluster of polyether antibiotic lasalocid from Streptomyces lasaliensis. (Biosci Biotechnol Biochem. , 2009) Curator's comment: GenBank,Uniprotでは、ATCC31180と登録されている。 S. lasaliensis ATCC35851におけるLasalocid生合成gene clusterの報告。 lsd4: polyketide biosynthesis homolog: thioesterase(MonAX)_S.cinnamonensis 機能解析はされていない。 Related Reference ACC B5M9K2 NITE Lasal2_00100 PmId PMID 19025863: Analysis of specific mutants in the lasalocid gene cluster: evidence for enzymatic catalysis of a disfavoured polyether ring closure. (Chembiochem. , 2008) Curator's comment: GenBank,Uniprotでは、NRRL3382Rと登録されている。 S. lasaliensis ATCC31180におけるLasalocid生合成gene clusterの報告。 las1: type II thioesterase homology: thioesterase(PteH)_S.avermitilis MA-4680 このORFは遺伝子クラスターに含まれるmodular-PKSの典型的なdiscrete thioesterase(TEII)をコードするとしている。また、las1は必須ではないがmis-acetylateされたPKSの活性部位を加水分解するactivating roleを担うと推測された。 機能解析はされていない。 ACC Q7BUF9 NITE Rifam_00540 PmId PMID 19103602: Structure and functional analysis of RifR, the type II thioesterase from the rifamycin biosynthetic pathway. (J Biol Chem. , 2009) Curator's comment: Amycolatopsis mediterranei RifR_rifR PKSDB:type II thioesterase_rifR rifamycinの生合成gene -- [PMID: 19103602] orf12=rifR RifRは、acyl-CoAsよりもacyl carrier domainのphosphopantetheinyl armからのacyl unitsを加水分解する(Steady-state kinetics)。 helical lidの運動が、RifR active siteへの基質のアクセスを調節する(立体構造解析)。 RifRがCoA基質よりACP基質への反応を好むことは、type II thioesteraseがcarrier domainsから異常unitsを除くようなhousekeeping functio
- lsd5 (Lasal_00070, AB449340 7438-5870, -): putative drug resistance transporter. 4.3 transport
  PMID 19129623: Identification of a gene cluster of polyether antibiotic lasalocid from Streptomyces lasaliensis. (Biosci Biotechnol Biochem. , 2009) Curator's comment: GenBank,Uniprotでは、ATCC31180と登録されている。 S. lasaliensis ATCC35851におけるLasalocid生合成gene clusterの報告。 lsd5: self resistance homolog: putative monensin resistance protein(MonT)_S.cinnamonensisi 機能解析はされていない。 Related Reference ACC B5M9K3 NITE Lasal2_00110 PmId PMID 19025863: Analysis of specific mutants in the lasalocid gene cluster: evidence for enzymatic catalysis of a disfavoured polyether ring closure. (Chembiochem. , 2008) Curator's comment: GenBank,Uniprotでは、NRRL3382Rと登録されている。 S. lasaliensis ATCC31180におけるLasalocid生合成gene clusterの報告。 las2: resistance protein homolog: putative monensin resistance protein(MonT)_S. cinnamonensis このORFはputative transporterをエンコードすると推測された。機能解析はされていない。 ACC O52557 NITE Rifam_00370 PmId PMID 17351715: RifP; a membrane protein involved in rifamycin export in Amycolatopsis mediterranei. (Biotechnol Lett. , 2007) Curator's comment: Amycolatopsis mediterranei RifP_rifP PKSDB:rifamycin resistance transporter_rifP rifamycin 生合成遺伝子 rifP geneの発現停止株では細胞外のrifamycin Bが70%減少し、RifPに期待される53kDaタンパクも膜分画にみられない。 2D構造解析から、Drug:H+ antiporter familyに属することが示された。
- lsd6 (Lasal_00080, AB449340 7654-8043, +): hypothetical protein. 5.4 hypothetical protein
  PMID 19129623: Identification of a gene cluster of polyether antibiotic lasalocid from Streptomyces lasaliensis. (Biosci Biotechnol Biochem. , 2009) Curator's comment: GenBank,Uniprotでは、ATCC31180と登録されている。 S. lasaliensis ATCC35851におけるLasalocid生合成gene clusterの報告。 lsd6: none homolog: hypothetical protein SCO3632_S.coelicolor A3(2) 機能解析はされていない。 Related Reference ACC B5M9K4 NITE Lasal2_00120 PmId PMID 19025863: Analysis of specific mutants in the lasalocid gene cluster: evidence for enzymatic catalysis of a disfavoured polyether ring closure. (Chembiochem. , 2008) Curator's comment: GenBank,Uniprotでは、NRRL3382Rと登録されている。 S. lasaliensis ATCC31180におけるLasalocid生合成gene clusterの報告。 las3: transcription regulator homolog: hypothetical protein SCO3632_S. coelicolor A3(2) このORFはputative transcription regulatorをエンコードすると推測された。機能解析はされていない。
- lsd7 (Lasal_00090, AB449340 8401-8222, -): hypothetical protein. 5.4 hypothetical protein
  PMID 19129623: Identification of a gene cluster of polyether antibiotic lasalocid from Streptomyces lasaliensis. (Biosci Biotechnol Biochem. , 2009) Curator's comment: GenBank,Uniprotでは、ATCC31180と登録されている。 S. lasaliensis ATCC35851におけるLasalocid生合成gene clusterの報告。 lsd7: none homolog: NA 機能解析はされていない。 株違いS. lasaliensis ATCC31180(GenBank,Uniprotでは、NRRL3382Rと登録されている)には、相同配列はない。
- lsd8 (Lasal_00100, AB449340 8611-11334, +): putative LuxR family transcriptional regulator. 4.1 transcriptional regulator
  PMID 19129623: Identification of a gene cluster of polyether antibiotic lasalocid from Streptomyces lasaliensis. (Biosci Biotechnol Biochem. , 2009) Curator's comment: GenBank,Uniprotでは、ATCC31180と登録されている。 S. lasaliensis ATCC35851におけるLasalocid生合成gene clusterの報告。 lsd8: regulation homolog: LuxR family transcriptional regulator_S.avermitilis MA-4680 lsd8はlasalocid 生合成遺伝子クラスタ-に存在する2つの転写因子のうちの一つ。機能解析はされていない。 Related Reference ACC B5M9K5 NITE Lasal2_00130 PmId PMID 19025863: Analysis of specific mutants in the lasalocid gene cluster: evidence for enzymatic catalysis of a disfavoured polyether ring closure. (Chembiochem. , 2008) Curator's comment: GenBank,Uniprotでは、NRRL3382Rと登録されている。 S. lasaliensis ATCC31180におけるLasalocid生合成gene clusterの報告。 las4: LuxR family regulator homolog: LuxR family transcriptional regulator_S.avermitilis MA-4680 このORFはputative transcription regulator(belong to LuxR family)をエンコードすると推測された。機能解析はされていない。 ACC Q9S0N8 NITE Aver_00010 PmId PMID 10449723: Organization of the biosynthetic gene cluster for the polyketide anthelmintic macrolide avermectin in Streptomyces avermitilis. (Proc Natl Acad Sci U S A. , 1999) PMID 19148632: Characterization of a regulatory gene, aveR, for the biosynthesis of avermectin in Streptomyces avermitilis. (Appl Microbiol Biotechnol. , 2009) PMID 20012992: The pathway-specific regulator AveR from Streptomyces avermitilis positively regulates avermectin production while it negatively affects oligomycin biosynthesis. (Mol Genet Genomics. , 20
- lsd9 (Lasal_00110, AB449340 11345-12709, +): putative crotonyl-CoA reductase. ethylmalonyl-CoA; 2.1 modification addition of extender units; EC 1.3.1.-
  PMID 19129623: Identification of a gene cluster of polyether antibiotic lasalocid from Streptomyces lasaliensis. (Biosci Biotechnol Biochem. , 2009) Curator's comment: GenBank,Uniprotでは、ATCC31180と登録されている。 S.lasaliensis ATCC35851におけるLasalocid生合成gene clusterの報告。 lsd9: ethylmalonyl-CoA biosynthesis homolog: PlmT7_streptomyces sp. HK803 crotonyl-CoA reductaseは、lasalocid poryketide骨格の必須伸張ユニットであるethylmalonyl-CoAを提供するkey酵素。最近の研究では、crotonyl-CoA reductaseは、直接ethylmalonyl-CoA を提供するためにcrotoconyl-CoAの還元とカルボキシル化を行うことがわかっているとの記述有り。 Related Reference ACC B5M9K6 NITE Lasal2_00140 PmId PMID 19025863: Analysis of specific mutants in the lasalocid gene cluster: evidence for enzymatic catalysis of a disfavoured polyether ring closure. (Chembiochem. , 2008) Curator's comment: GenBank,Uniprotでは、NRRL3382Rと登録されている。 S. lasaliensis ATCC31180におけるLasalocid生合成gene clusterの報告。 las5: ethylmalonyl CoA synthase homolog: PlmT7_Streptomyces sp. HK803 このORFとlas6は、crotonyl-CoA reductaseと3-hydroxyacyl CoA dehydrogenaseをエンコードすると推測。両ORFは、PKSのためのunusual butyrate unitsの原料であるethylmalonyl CoAの供給に関与しそうだと推測している。 ACC Q53865 PmId PMID 8521864: Purification of crotonyl-CoA reductase from Streptomyces collinus and cloning, sequencing and expression of the corresponding gene in Escherichia coli. (Eur J Biochem. , 1995) Curator's comment: Streptomyces collinus_crotonyl CoA reductase(ccr) 分子量からおそらくhomodimerで機能していると考えられる。 E.coli でcloning、発現、精製し、活性をみている。crotonyl-CoAとenoyl-CoA(C4)には高い基質特異性を見せるが、enoyl- CoA thioester, acryloyl-CoAのよ
- lsd10 (Lasal_00120, AB449340 14560-12833, -): putative 3-hydroxyacyl-CoA dehydrogenase putative beta-keto-reductase. ethylmalonyl-CoA; 2.1 modification addition of extender units; EC 1.1.1.35
  PMID 19129623: Identification of a gene cluster of polyether antibiotic lasalocid from Streptomyces lasaliensis. (Biosci Biotechnol Biochem. , 2009) Curator's comment: GenBank,Uniprotでは、ATCC31180と登録されている。 S.lasaliensis ATCC35851のLasalocid生合成gene clusterの報告。 lsd10: ethylmalonyl-CoA biosynthesis homolog : putative oxidoreductase_S.kanamyceticus lasalocid 生合成のlate stepにおいてepoxidase以外にredox enzymeがないため、lsd9,lsd10はethylmalonyl-CoA生合成に対して働くと推測している。しかし、lsd10のホモログであるplmT8で提唱されているC-8 hydroxyethyl側鎖のC-8 hydroxyl基をamineで置換する機能と相違があるとも記載有り。 Related Reference ACC B5M9K7 NITE Lasal2_00150 PmId PMID 19025863: Analysis of specific mutants in the lasalocid gene cluster: evidence for enzymatic catalysis of a disfavoured polyether ring closure. (Chembiochem. , 2008) Curator's comment: GenBank,Uniprotでは、NRRL 3382Rと登録されている。 S. lasaliensis ATCC31180におけるLasalocid生合成gene clusterの報告。 las6: 3-hydroxybutyryl CoA dehydrogenase homolog: PlmT8_Streptomyces sp. HK803 このORFとlas5は、3-hydroxyacyl CoA dehydrogenaseとcrotonyl-CoA reductaseをエンコードすると推測された。両ORFは、PKSのためのunusual butyrate unitsの原料であるethylmalonyl CoAの供給に関与しそうだと推測している。 ACC P52041 PmId PMID 8655474: Cloning, sequencing, and expression of clustered genes encoding beta-hydroxybutyryl-coenzyme A (CoA) dehydrogenase, crotonase, and butyryl-CoA dehydrogenase from Clostridium acetobutylicum ATCC 824. (J Bacteriol. , 1996) Curator's comment: Clostridium acetobutylicum 3-hydroxybutyryl-CoA dehydrogenase_hbd BCS (butyryl-CoA synthesis) operon (crt-bcd-etfB-etfA-hb
- lsd11 (Lasal_00130, AB449340 14850-29810, +): polyketide synthase. 1.1 PKS
  modules and substrates: 0 malonyl-CoA; 1 ethylmalonyl-CoA; 2 malonyl-CoA
  domain order (lower case is inactive): KSQ - AT - ACP - KS - AT - DH - KR - ACP - KS - AT - DH - ER - KR - ACP
  PMID 19129623: Identification of a gene cluster of polyether antibiotic lasalocid from Streptomyces lasaliensis. (Biosci Biotechnol Biochem. , 2009) Curator's comment: GenBank,Uniprotでは、ATCC31180と登録されている。 S. lasaliensis ATCC35851におけるLasalocid生合成gene clusterの報告。 lsd11: polyketide biosynthesis, modules LM,1,2 LM(KSQ, AT, ACP) module1(KS, AT, DH, KR, ACP) module2(KS, AT, DH, ER, KR, ACP) Related Reference ACC B5M9K8 NITE Lasal2_00160 PmId PMID 19025863: Analysis of specific mutants in the lasalocid gene cluster: evidence for enzymatic catalysis of a disfavoured polyether ring closure. (Chembiochem. , 2008) Curator's comment: GenBank,Uniprotでは、NRRL3382Rと登録されている。 S. lasaliensis ATCC31180におけるLasalocid生合成gene clusterの報告。 lasAI: polyketide synthase KS, AT, ACP, KS, AT DH, KR, ACP, KS, AT, DH, ER, KR, ACP KSQを含むdecarboxylative loading moduleである。 LM(KSQ, AT, ACP) module1(KS, AT, DH, KR, ACP) module2(KS, AT, DH, ER, KR, ACP)
- lsd12 (Lasal_00140, AB449340 29859-46268, +): polyketide synthase. 1.1 PKS
  modules and substrates: 3 ethylmalonyl-CoA; 4 methylmalonyl-CoA; 5 ethylmalonyl-CoA
  domain order (lower case is inactive): KS - AT - DH - KR - ACP - KS - AT - DH - ER - KR - ACP - KS - AT - KR - ACP
  PMID 19129623: Identification of a gene cluster of polyether antibiotic lasalocid from Streptomyces lasaliensis. (Biosci Biotechnol Biochem. , 2009) Curator's comment: GenBank,Uniprotでは、ATCC31180と登録されている。 S. lasaliensis ATCC35851におけるLasalocid生合成gene clusterの報告。 lsd12: polyketide biosynthesis, modules 3,4,5 module3(KS, AT, DH, KR, ACP) module4(KS, AT, DH, ER, KR, ACP) module5(KS, AT, KR, ACP) Related Reference ACC B5M9K9 NITE Lasal2_00170 PmId PMID 19025863: Analysis of specific mutants in the lasalocid gene cluster: evidence for enzymatic catalysis of a disfavoured polyether ring closure. (Chembiochem. , 2008) Curator's comment: GenBank,Uniprotでは、NRRL3382Rと登録されている。 S. lasaliensis ATCC31180におけるLasalocid生合成gene clusterの報告。 lasAII: polyketide synthase KS, AT, DH, KR, ACP, KS, AT, DH, ER, KR, ACP, KS, AT, KR, ACP module3(KS, AT, DH, KR, ACP) module4(KS, AT, DH, ER, KR, ACP) module5(KS, AT, KR, ACP)
- lsd13 (Lasal_00150, AB449340 46297-49638, +): polyketide synthase. 1.1 PKS
  modules and substrates: 6 methylmalonyl-CoA
  domain order (lower case is inactive): KS - AT - ACP
  PMID 19129623: Identification of a gene cluster of polyether antibiotic lasalocid from Streptomyces lasaliensis. (Biosci Biotechnol Biochem. , 2009) Curator's comment: GenBank,Uniprotでは、ATCC31180と登録されている。 S. lasaliensis ATCC35851におけるLasalocid生合成gene clusterの報告。 lsd13: polyketide biosynthesis, module 6 module6(KS, AT, ACP) Related Reference ACC B5M9L0 NITE Lasal2_00180 PmId PMID 19025863: Analysis of specific mutants in the lasalocid gene cluster: evidence for enzymatic catalysis of a disfavoured polyether ring closure. (Chembiochem. , 2008) Curator's comment: GenBank,Uniprotでは、NRRL3382Rと登録されている。 S. lasaliensis ATCC31180におけるLasalocid生合成gene clusterの報告。 lasAIII: polyketide synthase KS, AT, ACP module6(KS, AT, ACP)
- lsd14 (Lasal_00160, AB449340 49702-54645, +): polyketide synthase. 1.1 PKS
  modules and substrates: 7 methylmalonyl-CoA
  domain order (lower case is inactive): KS - AT - KR - ACP
  PMID 19129623: Identification of a gene cluster of polyether antibiotic lasalocid from Streptomyces lasaliensis. (Biosci Biotechnol Biochem. , 2009) Curator's comment: GenBank,Uniprotでは、ATCC31180と登録されている。 S. lasaliensis ATCC35851におけるLasalocid生合成gene clusterの報告。 lsd14: polyketide biosynthesis, module 7 module7(KS, AT, KR, ACP) Related Reference ACC B5M9L1 NITE Lasal2_00190 PmId PMID 19025863: Analysis of specific mutants in the lasalocid gene cluster: evidence for enzymatic catalysis of a disfavoured polyether ring closure. (Chembiochem. , 2008) Curator's comment: GenBank,Uniprotでは、NRRL3382Rと登録されている。 S. lasaliensis ATCC31180におけるLasalocid生合成gene clusterの報告。 lasAIV: polyketide synthase KS, AT, KR, ACP module7(KS, AT, KR, ACP)
- lsd15 (Lasal_00170, AB449340 54770-65809, +): polyketide synthase. 1.1 PKS
  modules and substrates: 8 malonyl-CoA; 9 malonyl-CoA
  domain order (lower case is inactive): KS - AT - DH - ER - KR - ACP - KS - AT - ACP
  PMID 19129623: Identification of a gene cluster of polyether antibiotic lasalocid from Streptomyces lasaliensis. (Biosci Biotechnol Biochem. , 2009) Curator's comment: GenBank,Uniprotでは、ATCC31180と登録されている。 S. lasaliensis ATCC35851におけるLasalocid生合成gene clusterの報告。 lsd15: polyketide biosynthesis, modules 8,9 module8(KS, AT, DH, ER, KR, ACP) module9(KS, AT, ACP) module9のKR domainは本文およびFig中に記述されていない。 Related Reference ACC B5M9L2 NITE Lasal2_00200 PmId PMID 19025863: Analysis of specific mutants in the lasalocid gene cluster: evidence for enzymatic catalysis of a disfavoured polyether ring closure. (Chembiochem. , 2008) Curator's comment: GenBank,Uniprotでは、NRRL3382Rと登録されている。 S. lasaliensis ATCC31180におけるLasalocid生合成gene clusterの報告。 lasAV: polyketide synthase KS, AT, DH, ER, KR, ACP, KS, AT, ACP module9のKR domainはシーケンスのsignificant deletionがみられTyrが保存されていないためinactiveだとしている。 module8(KS, AT, DH, ER, KR, ACP) module9(KS, AT, kr, ACP)
- lsd16 (Lasal_00180, AB449340 65864-71578, +): polyketide synthase. 1.1 PKS
  modules and substrates: 10 methylmalonyl-CoA
  domain order (lower case is inactive): KS - AT - dh - KR - ACP
  PMID 19129623: Identification of a gene cluster of polyether antibiotic lasalocid from Streptomyces lasaliensis. (Biosci Biotechnol Biochem. , 2009) Curator's comment: GenBank,Uniprotでは、ATCC31180と登録されている。 S. lasaliensis ATCC35851におけるLasalocid生合成gene clusterの報告。 lsd16: polyketide biosynthesis, module 10 module10(KS, AT, dh, KR, ACP) module10のDH-KR domainはE-olefinを提供し、C2-C7の環化はほとんど起こらないと推測。DH10はactive siteを保存しているがinactiveでundehydrated productを産生するだろうと推定している。 Related Reference ACC B5M9L3 NITE Lasal2_00210 PmId PMID 19025863: Analysis of specific mutants in the lasalocid gene cluster: evidence for enzymatic catalysis of a disfavoured polyether ring closure. (Chembiochem. , 2008) PMID 22025396: Insights into lasalocid A ring formation by chemical chain termination in vivo. (Angew Chem Int Ed Engl. , 2011) Curator's comment: GenBank,Uniprotでは、NRRL3382Rと登録されている。 --- [PMID:19025863](2008) S. lasaliensis ATCC31180におけるLasalocid生合成gene clusterの報告。 lasAVI: polyketide synthase KS, AT, DH, KR, ACP module10(KS, AT, DH, KR, ACP) Fig.1, scheme2で示したmodule10によって起こる二重結合はZ-olefinで示したが、このPKSのDH-KR domainはE-olefinを産生すると予測されていると述べている。 --- [PMID: 22025396](2011) carba(dethia) N-acetyl cysteamine esters 5a-c(実際に作用するのは加水分解されたactive biosynthetic probes 6a-c)を用いて、lasalocid A PKSから中間体をin vivoで放出させ、その誘導体を分離・解析している。 推定されたdienes 8a-cでの3-OH基保持から、LasVI(LasAVIの書き間違いと思われる)のPKS DHは芳香環の形成に関与しないと示唆される。これは遺伝子解析に基づくこれまでの提唱と一致する。
- lsd17 (Lasal_00190, AB449340 71575-75510, +): polyketide synthase. 1.1 PKS
  modules and substrates: 11 malonyl-CoA
  domain order (lower case is inactive): KS - AT - ACP - TE
  PMID 19129623: Identification of a gene cluster of polyether antibiotic lasalocid from Streptomyces lasaliensis. (Biosci Biotechnol Biochem. , 2009) Curator's comment: GenBank,Uniprotでは、ATCC31180と登録されている。 S. lasaliensis ATCC35851におけるLasalocid生合成gene clusterの報告。 lsd17: polyketide biosynthesis, module 11 module11(KS, AT, ACP, TE) TE domainが存在することから、ポリケタイド鎖が切断された後ポリエーテル環形成が進行すると予想している。 Related Reference ACC B5M9L4 NITE Lasal2_00220 PmId PMID 19025863: Analysis of specific mutants in the lasalocid gene cluster: evidence for enzymatic catalysis of a disfavoured polyether ring closure. (Chembiochem. , 2008) Curator's comment: GenBank,Uniprotでは、NRRL3382Rと登録されている。 S. lasaliensis ATCC31180におけるLasalocid生合成gene clusterの報告。 lasAVII: polyketide synthase KS, AT, ACP, TE integral C-terminal thioesteraseはマクロライドPKSのようにchain releaseを直接触媒すると推測している。 module11(KS, AT, ACP, TE)
- lsd18 (Lasal_00200, AB449340 76196-77614, +): epoxidase. 3.3 modification reduction
  PMID 19129623: Identification of a gene cluster of polyether antibiotic lasalocid from Streptomyces lasaliensis. (Biosci Biotechnol Biochem. , 2009) PMID 22506807: Sequential enzymatic epoxidation involved in polyether lasalocid biosynthesis. (J Am Chem Soc. , 2012) PMID 23796908: Biosynthetic machinery of ionophore polyether lasalocid: enzymatic construction of polyether skeleton. (Curr Opin Chem Biol. , 2013) Curator's comment: GenBank,Uniprotでは、ATCC31180と登録されている。 [PMID:19129623] S. lasaliensis ATCC35851におけるLasalocid生合成gene clusterの報告。 lsd18: epoxidation homolog: putative tetronomycin epoxidase_Streptomyces sp. NRRL 11266 このORFはFAD binding motifを持っており、MonCIと52% identitiyを示す。oxidative cyclization pathwayはstereochemical prototypeの1つであるPAPA-type polyetherでは初めて報告された。 [PMID:22506807] Lsd18がprelasalocidのbisepoxylasalocidへのsequential epoxydationに関与するようだ。 酵素学的エポキシ化反応の解析。 [PMID: 23796908] abstract 線状polyeneのepoxidationとそれに続くepoxide opening cascadeから成る2段階酵素変換反応のモデル酵素としてLsd18, Lsd19を用いて調査。 Related Reference ACC B5M9L6 NITE Lasal2_00240 PmId PMID 19025863: Analysis of specific mutants in the lasalocid gene cluster: evidence for enzymatic catalysis of a disfavoured polyether ring closure. (Chembiochem. , 2008) PMID 22025396: Insights into lasalocid A ring formation by chemical chain termination in vivo. (Angew Chem Int Ed Engl. , 2011) Curator's comment: GenBank,Uniprotでは、NRRL3382Rと登録されている。 --- [PMID:19025863](2008) S. lasaliensis ATCC31180におけるLasalocid生合成gene clusterの報告。 lasC: epoxidas
- lsd19 (Lasal_00210, AB449340 77627-78475, +): epoxide hydrolase/cyclase. 3.4 other modification
  PMID 19129623: Identification of a gene cluster of polyether antibiotic lasalocid from Streptomyces lasaliensis. (Biosci Biotechnol Biochem. , 2009) PMID 18710235: Epoxide hydrolase Lsd19 for polyether formation in the biosynthesis of lasalocid A: direct experimental evidence on polyene-polyepoxide hypothesis in polyether biosynthesis. (J Am Chem Soc. , 2008) PMID 20394359: Intriguing substrate tolerance of epoxide hydrolase Lsd19 involved in biosynthesis of the ionophore antibiotic lasalocid A. (Org Lett. , 2010) PMID 21375229: Enzymatic epoxide-opening cascades catalyzed by a pair of epoxide hydrolases in the ionophore polyether biosynthesis. (Org Lett. , 2011) PMID 22388816: Enzymatic catalysis of anti-Baldwin ring closure in polyether biosynthesis. (Nature. , 2012) PMID 23796908: Biosynthetic machinery of ionophore polyether lasalocid: enzymatic construction of polyether skeleton. (Curr Opin Chem Biol. , 2013) PMID 25535803: Epoxide hydrolase-lasalocid a structure provides mechanistic insight into polyether natural product biosynthesis. (J Am Chem Soc. , 2015) Curator's comment: GenBank, Uniprotでは、ATCC31180と登録されている。 --- [PMID: 19129623](2009) S. lasaliensis ATCC35851におけるLasalocid生合成gene clusterの報告。 lsd19: epoxide hydrolase homolog: putative hydrolase_S.coelicolor A3(2) oxidative cyclization pathwayはstereochemical prototypeの1つであるPAPA-type polyetherでは初めて報告された。 --- [PMID: 18710235](2008) Lsd19をE.coliにて発現、クローニング、精製し活性を見ている。 incubationによりsingle deastereomerである6-endo-tet cycliz
- Lasal_00220 (AB449340 78825-79754, +): putative S12 family peptidase. 5.1 general function
  note: orf3
  PMID 19129623: Identification of a gene cluster of polyether antibiotic lasalocid from Streptomyces lasaliensis. (Biosci Biotechnol Biochem. , 2009) Curator's comment: GenBank,Uniprotでは、ATCC31180と登録されている。 S. lasaliensis ATCC35851におけるLasalocid生合成gene clusterの報告。 orf3: unknown homolog: Serine-type D-Ala-D-Ala carboxypeptidase_K.radiotolerans SRS30216 orf3の明確な機能は不明であることから、lsd clusterに含まれるlast geneはlsd19だとしている。 Related Reference ACC B5M9L8 NITE Lasal2_00260 PmId PMID 19025863: Analysis of specific mutants in the lasalocid gene cluster: evidence for enzymatic catalysis of a disfavoured polyether ring closure. (Chembiochem. , 2008) Curator's comment: GenBank,Uniprotでは、NRRL3382Rと登録されている。 S. lasaliensis ATCC31180におけるLasalocid生合成gene clusterの報告。 orf10: Gene fragment homolog: alkaline D-peptidase_Sorangium cellulosum So ce56 本文中にこのORFに関する記載なし。supporting infomation Table S1.に記載されているのみ。 ACC P15555 PmId PMID 3830154: Primary structure of the Streptomyces R61 extracellular DD-peptidase. 1. Cloning into Streptomyces lividans and nucleotide sequence of the gene. (Eur J Biochem. , 1987) PMID 3030739: Primary structure of the Streptomyces R61 extracellular DD-peptidase. 2. Amino acid sequence data. (Eur J Biochem. , 1987) PMID 2175384: Transcriptional analysis of the DD-peptidase/penicillin-binding protein-encoding dac gene of Streptomyces R61: use of the promoter and signal sequences in a secretion vector. (Mol Gen Genet. , 1990) PMID 7490745: The refined crystallographic structure of a DD-pe
- Lasal_00230 (AB449340 80186-80605, +): hypothetical protein. 5.4 hypothetical protein
  note: orf4
- Lasal_00240 (AB449340 80651-81376, +): hypothetical protein. 5.4 hypothetical protein

PKS Type: TypeI modular
Starter Unit: malonyl-CoA
Chain Length: 12
Sugar Unit: none
Classification: Polyether
Activity: Antibacterial, Ionophore
Composition: A: C34H54O8, Lasalocid

References
Epoxide hydrolase Lsd19 for polyether formation in the biosynthesis of lasalocid A: direct experimental evidence on polyene-polyepoxide hypothesis in polyether biosynthesis. Shichijo Y, Migita A, Oguri H, Watanabe M, Tokiwano T, Watanabe K, Oikawa H. J Am Chem Soc. 130 (2008) 12230-1, PMID 18710235
Identification of a gene cluster of polyether antibiotic lasalocid from Streptomyces lasaliensis. Migita A, Watanabe M, Hirose Y, Watanabe K, Tokiwano T, Kinashi H, Oikawa H. Biosci Biotechnol Biochem. 73 (2009) 169-76, PMID 19129623
Intriguing substrate tolerance of epoxide hydrolase Lsd19 involved in biosynthesis of the ionophore antibiotic lasalocid A. Matsuura Y, Shichijo Y, Minami A, Migita A, Oguri H, Watanabe M, Tokiwano T, Watanabe K, Oikawa H. Org Lett. 12 (2010) 2226-9, PMID 20394359
Enzymatic epoxide-opening cascades catalyzed by a pair of epoxide hydrolases in the ionophore polyether biosynthesis. Minami A, Migita A, Inada D, Hotta K, Watanabe K, Oguri H, Oikawa H. Org Lett. 13 (2011) 1638-41, PMID 21375229
Enzymatic catalysis of anti-Baldwin ring closure in polyether biosynthesis. Hotta K, Chen X, Paton RS, Minami A, Li H, Swaminathan K, Mathews II, Watanabe K, Oikawa H, Houk KN, Kim CY. Nature. 483 (2012) 355-8, PMID 22388816
Sequential enzymatic epoxidation involved in polyether lasalocid biosynthesis. Minami A, Shimaya M, Suzuki G, Migita A, Shinde SS, Sato K, Watanabe K, Tamura T, Oguri H, Oikawa H. J Am Chem Soc. 134 (2012) 7246-9, PMID 22506807
Biosynthetic machinery of ionophore polyether lasalocid: enzymatic construction of polyether skeleton. Minami A, Oguri H, Watanabe K, Oikawa H. Curr Opin Chem Biol. 17 (2013) 555-61, PMID 23796908
Epoxide hydrolase-lasalocid a structure provides mechanistic insight into polyether natural product biosynthesis. Wong FT, Hotta K, Chen X, Fang M, Watanabe K, Kim CY. J Am Chem Soc. 137 (2015) 86-9, PMID 25535803